MNXR134402: 3-Chloro-L-alanine chloride-lyase (adding thioglycolate)

Reaction: thioglycolate + 3-chloro-D-alanine = S-carboxymethyl-D-cysteine
Not balanced or not checked.
EC numbers: 4.5.1.5 (S-carboxymethylcysteine synthase)

The same reaction in each source database:
- ModelSEED rxn02813 (3-Chloro-L-alanine chloride-lyase (adding thioglycolate)): Thioglycolate + 3-Chloro-L-alanine = H+ + L-Carbocisteine
